Dopa decarboxylase (Aromatic L-amino acid decarboxylase) (gene DDC, UniProt Q53Y41, HMDBP08986, locus 7p12.2); also called SubName: Dopa decarboxylase (Aromatic L-amino acid decarboxylase), isoform CRA_a

Organism: Homo sapiens
Type: enzyme
General function: Involved in carboxy-lyase activity
Domains: Pyridoxal_deC (PF00282)

Associated metabolites:
Pyridoxal 5'-phosphate

Gene Ontology:
Function: catalytic activity; pyridoxal phosphate binding; cofactor binding; binding; carboxy-lyase activity; lyase activity; carbon-carbon lyase activity
Process: metabolic process; cellular metabolic process; cellular amino acid and derivative metabolic process; carboxylic acid metabolic process; oxoacid metabolic process; organic acid metabolic process

References:
PMID 12690205, PMID 11181995